N(7)-methylguanine-tRNA biosynthesis in Stenotrophomonas maltophilia (strain R551-3)

Class: tRNA modification

Member: tRNA (guanine-N(7)-)-methyltransferase, gene trmB (Smal_3191), UniProt B4STS7, EC 2.1.1.33
  guanosine(46) in tRNA + S-adenosyl-L-methionine = N(7)-methylguanosine(46) in tRNA + S-adenosyl-L-homocysteine [RHEA:42708]
  Evidence for the pathway: by sequence model
